RHBDD2 (Homo sapiens): relations recorded in Comparative Toxicogenomics Database
Gene-to-gene relations here were derived automatically, often by joining two papers through a shared chemical. They need not mean that one gene acts on the other.

RHBDD2 is affected by (-)-epigallocatechin 3-gallate [PMID 22079256]; 2,3,7,8-tetrachlorodibenzodioxine [PMID 20106945, 21632981, 33387578]; 2-methylcholine [PMID 21179406]; CGP 52608 [PMID 28238834]; acrolein [PMID 32699268]; acrylamide [PMID 32763439]; aflatoxin B1 [PMID 27153756]; alpha-pinene [PMID 32699268]; aristolochic acid A [PMID 33212167]; benzene [PMID 19162166]; benzo[a]pyrene [PMID 20106945, 21632981, 27901495]; benzo[a]pyrene diol epoxide I [PMID 19150397, 20382639]; bisphenol A [PMID 25181051, 29275510, 30903817]; cadmium dichloride [PMID 26472689]; cobalt dichloride [PMID 19320972]; diethylstilbestrol [PMID 36621641]; dimethylarsinous acid [PMID 23487506]; doxorubicin [PMID 29803840]; ethyl methanesulfonate [PMID 23649840]; formaldehyde [PMID 23649840]; ivermectin [PMID 32959892]; methyl methanesulfonate [PMID 23649840]; methylarsonous acid [PMID 23487506]; nickel atom [PMID 23195993]; ozone [PMID 32699268].
RHBDD2 is affected by paracetamol [PMID 21420995, 22230336, 29067470, 33387578]; potassium chromate [PMID 22079256]; quercetin [PMID 21632981]; thapsigargin [PMID 22378314]; tunicamycin [PMID 22378314, 29453283]; valproic acid [PMID 23179753, 27188386]; volatile organic compound [PMID 32699268]; zoledronic acid [PMID 20977926].
RHBDD2 is in a complex with RORA.